# CDP-abequose:alpha-L-Rha2OAc-(1->2)-alpha-D-Man-(1->2)-alpha-D-Man-(1->3)-alpha-D-Gal-PP-Und alpha-1,3-abequosyltransferase
EC 2.4.1.382
Class: Transferases > Glycosyltransferases > Hexosyltransferases
Systematic name: CDP-alpha-D-abequose:2-O-acetyl-alpha-L-rhamnopyranosyl-(1->2)-alpha-D-mannopyranosyl-(1->2)-alpha-D-mannopyranosyl-(1->3)-alpha-D-galactopyranosyl-diphospho-ditrans,octacis-undecaprenol 3IV-alpha-abequosyltransferase (configuration retaining)
Also called: wbaR (gene name); rfbR (gene name)

Reaction:
  CDP-alpha-D-abequose + 2-O-acetyl-alpha-L-Rha-(1->2)-alpha-D-Man-(1->2)-alpha-D-Man-(1->3)-alpha-D-Gal-PP-Und = CDP + alpha-D-Abe-(1->3)-2-O-acetyl-alpha-L-Rha-(1->2)-alpha-D-Man-(1->2)-alpha-D-Man-(1->3)-alpha-D-Gal-PP-Und

Reactions in KEGG:
  CDP-abequose + G13155 <=> CDP + G13161 (R12744)

Substrates:
  CDP-alpha-D-abequose; 2-O-acetyl-alpha-L-Rha-(1->2)-alpha-D-Man-(1->2)-alpha-D-Man-(1->3)-alpha-D-Gal-PP-Und

Products:
  CDP; alpha-D-Abe-(1->3)-2-O-acetyl-alpha-L-Rha-(1->2)-alpha-D-Man-(1->2)-alpha-D-Man-(1->3)-alpha-D-Gal-PP-Und

Comment:
  The enzyme, present in Salmonella strains that belong to group C2, participates in the biosynthesis of the repeat unit of O antigens produced by these strains.

Orthologs:
  O-antigen biosynthesis alpha-1,3-abequosyltransferase (rfbR, wbaR, K25199)

History:
  EC 2.4.1.382 created 2021

References:
  Liu D et al. Transferases of O-antigen biosynthesis in Salmonella enterica: dideoxyhexosyltransferases of groups B and C2 and acetyltransferase of group C2. J Bacteriol 177:4084-8 (1995) PMID:7541787
  Zhao X et al. Two Novel Salmonella Bivalent Vaccines Confer Dual Protection against Two Salmonella Serovars in Mice. Front Cell Infect Microbiol 7:391 (2017) PMID:28929089
